Relations of Homo sapiens ABHD15 in Comparative Toxicogenomics Database, through Pathway Commons
Pathway Commons computed the links between genes from records about chemicals. Many just mean that two genes share a chemical or a treatment in the cited papers.

ABHD15 has its expression controlled by PIK3CA [PMID 20453058]; PPARA [PMID 19710929].
ABHD15 is affected by 4,4'-sulfonyldiphenol [PMID 34186270]; Bisphenol B [PMID 34186270]; N(alpha)-methyl-L-tryptophan [PMID 31054353]; N-methyl-4-phenylpyridinium [PMID 24810058]; Resveratrol [PMID 19371625]; aristolochic acid A [PMID 33212167]; arsenite(3-) [PMID 23974009]; benzo[a]pyrene [PMID 32234424]; bisphenol A [PMID 31601247]; cisplatin [PMID 27392435]; cyclosporin A [PMID 25562108]; doxorubicin [PMID 29803840]; entinostat [PMID 27188386]; ethyl methanesulfonate [PMID 23649840]; formaldehyde [PMID 23649840]; fulvestrant [PMID 31601247]; iron dichloride [PMID 35984750]; methyl methanesulfonate [PMID 23649840]; pirinixic acid [PMID 19710929]; trichostatin A [PMID 24935251]; urethane [PMID 28818685]; valproic acid [PMID 19101580, 23179753, 24383497, 25979313, 29154799]; vorinostat [PMID 27188386].